One subsystem of iY75_1357, a genome-scale metabolic model of Escherichia coli str. K-12 substr. W3110: 117 reactions and 79 genes.

reaction | equation | compartment | EC | gene rule | PMID
Silver transport out via proton antiport | Silver [cytosol] + H+ [extracellular space] → Silver [extracellular space] + H+ [cytosol] | several | - | Y7U_RS02965 and Y7U_RS02970 and Y7U_RS02975 and Y7U_RS02980 | -
Aerobactin reductase | 2 Aerobactin + FADH2 → 2 Aerobactin minus Fe3 + FAD + 2 Fe2+ + 2 H+ | cytosol | - | - | -
Aerobactin secretion (to periplasm) | Aerobactin minus Fe3 [cytosol] + H+ [periplasm] → Aerobactin minus Fe3 [periplasm] + H+ [cytosol] | several | - | - | -
Iron (Fe+2) transport out via proton antiport (periplasm) | Fe2+ [cytosol] + H+ [periplasm] → Fe2+ [periplasm] + H+ [cytosol] | several | - | fieF | -
Iron (+2) transport in via permease (no H+) | Fe2+ [periplasm] → Fe2+ [cytosol] | several | - | Y7U_RS15760 | -
Ferroxidase | 4 Fe2+ + 4 H+ + O2 → 4 Iron (Fe3+) + 2 H2O | periplasm | 1.16.3.1 | Y7U_RS00625 | -
Iron (III) transport via ABC system (periplasm to cytoplasm) | ATP [cytosol] + Iron (Fe3+) [periplasm] + H2O [cytosol] → ADP [cytosol] + Iron (Fe3+) [cytosol] + H+ [cytosol] + Phosphate [cytosol] | several | 3.6.3.30 | - | -
Iron (II) transport via ABC system (periplasm) | ATP [cytosol] + Fe2+ [periplasm] + H2O [cytosol] → ADP [cytosol] + Fe2+ [cytosol] + H+ [cytosol] + Phosphate [cytosol] | several | - | feoB | -
Iron (II) transport in via proton symport (periplasm) | Fe2+ [periplasm] + H+ [periplasm] → Fe2+ [cytosol] + H+ [cytosol] | several | - | Y7U_RS12515 | -
Aerobactin reductase | 2 Aerobactin + Reduced FMN → 2 Aerobactin minus Fe3 + 2 Fe2+ + FMN + 2 H+ | cytosol | - | - | -
Aerobactin reductase | 2 Aerobactin + Reduced riboflavin → 2 Aerobactin minus Fe3 + 2 Fe2+ + 2 H+ + Riboflavin | cytosol | - | - | -
Aerobactin Fe-loading reaction (spontaneous) | Aerobactin minus Fe3 + Iron (Fe3+) → Aerobactin | extracellular space | - | none (spontaneous) | -
Coprogen(Fe(III)) reductase | 2 Coprogen + FADH2 → 2 Coprogen unloaded (no Fe(III)) + FAD + 2 Fe2+ + 2 H+ | cytosol | - | - | -
Coprogen unloaded secretion | Coprogen unloaded (no Fe(III)) [cytosol] + H+ [periplasm] → Coprogen unloaded (no Fe(III)) [periplasm] + H+ [cytosol] | several | - | - | -
Coprogen unloaded secretion (extracellular) | Coprogen unloaded (no Fe(III)) [periplasm] + H+ [periplasm] → Coprogen unloaded (no Fe(III)) [extracellular space] + H+ [cytosol] | several | - | - | -
Coprogen Fe-loading reaction (spontaneaous) | Coprogen unloaded (no Fe(III)) + Iron (Fe3+) → Coprogen | extracellular space | - | none (spontaneous) | -
Coprogen(Fe(III)) reductase | 2 Coprogen + Reduced FMN → 2 Coprogen unloaded (no Fe(III)) + 2 Fe2+ + FMN + 2 H+ | cytosol | - | - | -
Coprogen(Fe(III)) reductase | 2 Coprogen + Reduced riboflavin → 2 Coprogen unloaded (no Fe(III)) + 2 Fe2+ + 2 H+ + Riboflavin | cytosol | - | - | -
Calcium (Ca+2) transport out via proton antiport (periplasm) | Calcium [cytosol] + H+ [periplasm] → Calcium [periplasm] + H+ [cytosol] | several | - | Y7U_RS06355 | -
Calcium / sodium antiporter (1:1) | Calcium [cytosol] + Sodium [periplasm] ⇌ Calcium [periplasm] + Sodium [cytosol] | several | - | Y7U_RS16555 | -
FMNH2-dependent monooxygenase | Reduced FMN + Isethionic acid + O2 → FMN + Glycolaldehyde + H2O + H+ + Sulfite | cytosol | 1.14.14.5 | Y7U_RS04855 | -
Ferrichrome transport via ABC system (periplasm) | ATP [cytosol] + Ferrichrome [periplasm] + H2O [cytosol] → ADP [cytosol] + Ferrichrome [cytosol] + H+ [cytosol] + Phosphate [cytosol] | several | 3.6.3.34 | Y7U_RS00780 and Y7U_RS00770 and Y7U_RS00775 | -
Ferrichrome reductase | FADH2 + 2 Ferrichrome → FAD + 2 Fe2+ + 2 Ferrichrome minus Fe(III) + 2 H+ | cytosol | - | - | -
Ferrichrome (minus Fe) secretion (to periplasm) | Ferrichrome minus Fe(III) [cytosol] + H+ [periplasm] → Ferrichrome minus Fe(III) [periplasm] + H+ [cytosol] | several | - | - | -
Ferrichrome (minus Fe) secretion (to extracellular) | Ferrichrome minus Fe(III) [periplasm] + H+ [periplasm] → Ferrichrome minus Fe(III) [extracellular space] + H+ [cytosol] | several | - | - | -
Ferrichrome Fe(III)-loading reaction (spontaneous) | Iron (Fe3+) + Ferrichrome minus Fe(III) → Ferrichrome | extracellular space | - | none (spontaneous) | -
Ferrichrome reductase | 2 Ferrichrome + Reduced FMN → 2 Fe2+ + 2 Ferrichrome minus Fe(III) + FMN + 2 H+ | cytosol | - | - | -
Ferrichrome reductase | 2 Ferrichrome + Reduced riboflavin → 2 Fe2+ + 2 Ferrichrome minus Fe(III) + 2 H+ + Riboflavin | cytosol | - | - | -
Ferroxamine transport via ABC system (periplasm) | ATP [cytosol] + Generic ferrioxamine-Fe-III [periplasm] + H2O [cytosol] → ADP [cytosol] + Generic ferrioxamine-Fe-III [cytosol] + H+ [cytosol] + Phosphate [cytosol] | several | - | Y7U_RS00780 and Y7U_RS00770 and Y7U_RS00775 | -
Ferroxamine reductase | 2 Generic ferrioxamine-Fe-III + Reduced riboflavin → 2 Fe2+ + 2 Ferroxamine minus Fe(3) + 2 H+ + Riboflavin | cytosol | - | Y7U_RS22755 | -
Ferroxamine (minus Fe3) secretion (to periplasm) | Ferroxamine minus Fe(3) [cytosol] + H+ [periplasm] → Ferroxamine minus Fe(3) [periplasm] + H+ [cytosol] | several | - | - | -
Ferroxamine (minus Fe3) secretion (to extracellular) | Ferroxamine minus Fe(3) [periplasm] + H+ [periplasm] → Ferroxamine minus Fe(3) [extracellular space] + H+ [cytosol] | several | - | - | -
Ferroxamine Fe3-loading reaction (spontaneous) | Iron (Fe3+) + Ferroxamine minus Fe(3) → Generic ferrioxamine-Fe-III | extracellular space | - | none (spontaneous) | -
Ferroxamine reductase | FADH2 + 2 Generic ferrioxamine-Fe-III → FAD + 2 Fe2+ + 2 Ferroxamine minus Fe(3) + 2 H+ | cytosol | - | Y7U_RS22755 | -
Ferroxamine reductase | 2 Generic ferrioxamine-Fe-III + Reduced FMN → 2 Fe2+ + 2 Ferroxamine minus Fe(3) + FMN + 2 H+ | cytosol | - | Y7U_RS22755 | -
Ferric-dicitrate transport via ABC system (periplasm) | ATP [cytosol] + Fe(III)hydroxamate [periplasm] + H2O [cytosol] → ADP [cytosol] + Fe(III)hydroxamate [cytosol] + H+ [cytosol] + Phosphate [cytosol] | several | - | Y7U_RS00780 and Y7U_RS00770 and Y7U_RS00775 | -
Fe(III)hydroxamate reductase | FADH2 + 2 Fe(III)hydroxamate → FAD + 2 Fe2+ + 2 Fe(III)hydoxamate, unloaded + 2 H+ | cytosol | - | - | -
Fe(III)hydroxamate unloaded secretion | Fe(III)hydoxamate, unloaded [cytosol] + H+ [periplasm] → Fe(III)hydoxamate, unloaded [periplasm] + H+ [cytosol] | several | - | - | -
Fe(III)hydroxamate unloaded secretion (extracellular) | Fe(III)hydoxamate, unloaded [periplasm] + H+ [periplasm] → Fe(III)hydoxamate, unloaded [extracellular space] + H+ [cytosol] | several | - | - | -
Fe(III) hydroxamate Fe-loading reaction (spontaneaous) | Iron (Fe3+) + Fe(III)hydoxamate, unloaded → Fe(III)hydroxamate | extracellular space | - | none (spontaneous) | -
Fe(III)hydroxamate reductase | 2 Fe(III)hydroxamate + Reduced FMN → 2 Fe2+ + 2 Fe(III)hydoxamate, unloaded + FMN + 2 H+ | cytosol | - | - | -
Fe(III)hydroxamate reductase | 2 Fe(III)hydroxamate + Reduced riboflavin → 2 Fe2+ + 2 Fe(III)hydoxamate, unloaded + 2 H+ + Riboflavin | cytosol | - | - | -
Enterochelin transport (secretion periplasm) | Enterochelin [periplasm] + H+ [periplasm] → Enterochelin [extracellular space] + H+ [cytosol] | several | - | tolC | -
Enterobactin Fe(III) binding (spontaneous) | Enterochelin + Iron (Fe3+) → Fe-enterobactin | extracellular space | - | none (spontaneous) | -
FMNH2-dependent monooxygenase (methanesulfonate) | Reduced FMN + Methanesulfonate + O2 → Formaldehyde + FMN + H2O + H+ + Sulfite | cytosol | 1.14.14.34, 1.14.14.5 | Y7U_RS04855 | -
FMNH2-dependent monooxygenase (ethanesulfonate) | Ethanesulfonate + Reduced FMN + O2 → Acetaldehyde + FMN + H2O + H+ + Sulfite | cytosol | - | Y7U_RS04855 | -
FMNH2-dependent monooxygenase (butanesulfonate) | Butanesulfonate + Reduced FMN + O2 → Butanal + FMN + H2O + H+ + Sulfite | cytosol | 1.14.14.5 | Y7U_RS04855 | -
FMNH2-dependent monooxygenase (sulfoacetate) | Reduced FMN + O2 + Sulfoacetate → FMN + Glyoxylate + H2O + H+ + Sulfite | cytosol | - | Y7U_RS04855 | -
Ferric 2,3-dihydroxybenzoylserine transport via ABC system (periplasm) | ATP [cytosol] + Ferric 2,3-dihydroxybenzoylserine [periplasm] + H2O [cytosol] → ADP [cytosol] + Ferric 2,3-dihydroxybenzoylserine [cytosol] + H+ [cytosol] + Phosphate [cytosol] | several | - | Y7U_RS03080 and Y7U_RS03060 and Y7U_RS03070 and Y7U_RS03065 | -
Release of Fe(III) from ferric 2,3-dihydroxybenzoylserine | Ferric 2,3-dihydroxybenzoylserine → 2,3-dihydroxybenzoylserine + Iron (Fe3+) | cytosol | - | - | -
Iron transport from ferric-dicitrate via ABC system (periplasm) | ATP [cytosol] + Fe(III)dicitrate [periplasm] + H2O [cytosol] → ADP [cytosol] + 2 Citrate [cytosol] + Iron (Fe3+) [cytosol] + H+ [cytosol] + Phosphate [cytosol] | several | - | fecB and fecC and fecD and Y7U_RS22285 | -
Fe-enterobactin transport via ABC system (periplasm) | ATP [cytosol] + Fe-enterobactin [periplasm] + H2O [cytosol] → ADP [cytosol] + Fe-enterobactin [cytosol] + H+ [cytosol] + Phosphate [cytosol] | several | 3.6.3.34 | Y7U_RS03080 and Y7U_RS03060 and Y7U_RS03070 and Y7U_RS03065 | -
Enterochelin Esterase (Fe containing) | Fe-enterobactin + 3 H2O → 3 2,3-dihydroxybenzoylserine + Iron (Fe3+) + 3 H+ | cytosol | - | Y7U_RS03040 | -
Fe-enterobactin reduction (Fe(III)-unloading) | FADH2 + 2 Fe-enterobactin → 2 Enterochelin + FAD + 2 Fe2+ + 2 H+ | cytosol | - | - | -
Enterochelin Esterase | Enterochelin + 3 H2O → 3 2,3-dihydroxybenzoylserine + 3 H+ | cytosol | 3.1.1 | Y7U_RS03040 | -
Enterobactin hydrolase | Enterochelin + H2O → 2-3-dihydroxybenzoylserine trimer | cytosol | - | Y7U_RS03040 | -
Fe-enterobactin reduction (Fe(III)-unloading) | 2 Fe-enterobactin + Reduced FMN → 2 Enterochelin + 2 Fe2+ + FMN + 2 H+ | cytosol | - | - | -
Fe-enterobactin reduction (Fe(III)-unloading) | 2 Fe-enterobactin + Reduced riboflavin → 2 Enterochelin + 2 Fe2+ + 2 H+ + Riboflavin | cytosol | - | - | -
Hydrogen sulfide oxidation | Hydrogen sulfide + 2 O2 → 2 H+ + Sulfate | cytosol | - | - | -
Mercury (Hg+2) ABC transporter (periplasm) | ATP [cytosol] + H2O [cytosol] + Mercury charged 2 [cytosol] → ADP [cytosol] + H+ [cytosol] + Mercury charged 2 [periplasm] + Phosphate [cytosol] | several | - | zntA | -
Mercury (Hg+2) transport out via proton antiport (periplasm) | H+ [periplasm] + Mercury charged 2 [cytosol] → H+ [cytosol] + Mercury charged 2 [periplasm] | several | - | fieF | -
Magnesium (Mg+2) transport in/out via proton antiport (periplasm) | 2 H+ [cytosol] + Magnesium [periplasm] ⇌ 2 H+ [periplasm] + Magnesium [cytosol] | several | - | - | -
Magnesium (Mg+2) ABC transporter (ubtake, periplasm) | ATP [cytosol] + H2O [cytosol] + Magnesium [periplasm] → ADP [cytosol] + H+ [cytosol] + Magnesium [cytosol] + Phosphate [cytosol] | several | 3.6.3.2 | Y7U_RS22060 | -
Magnesium (+2) transport in via diffusion | Magnesium [periplasm] → Magnesium [cytosol] | several | - | Y7U_RS17975 | -
Nitrious oxide transport (diffusion) | Nitrous oxide [periplasm] ⇌ Nitrous oxide [cytosol] | several | - | none (spontaneous) | -
Molybdate transport via ABC system (periplasm) | ATP [cytosol] + H2O [cytosol] + Molybdate [periplasm] → ADP [cytosol] + H+ [cytosol] + Molybdate [cytosol] + Phosphate [cytosol] | several | 3.6.3.29 | (modA and modB and modC) or (Y7U_RS12675 and Y7U_RS12685 and cysW and Y7U_RS17455) or (Y7U_RS12675 and Y7U_RS12690 and Y7U_RS12685 and cysW) | -
NO transport (diffusion) | Nitric oxide [periplasm] ⇌ Nitric oxide [cytosol] | several | - | none (spontaneous) | -
Ammonia reversible transport (periplasm) | Ammonium [periplasm] ⇌ Ammonium [cytosol] | several | - | Y7U_RS02325 (can also be spontaneous) | -
O2 transport via diffusion (periplasm) | O2 [periplasm] ⇌ O2 [cytosol] | several | - | none (spontaneous) | -
Sodium proton antiporter (H:NA is 1.5) (periplasm) | 3 H+ [periplasm] + 2 Sodium [cytosol] → 3 H+ [cytosol] + 2 Sodium [periplasm] | several | - | nhaB | -
Sodium transport out via proton antiport (cytoplasm to periplasm) | H+ [periplasm] + Sodium [cytosol] → H+ [cytosol] + Sodium [periplasm] | several | - | Y7U_RS04375 or Y7U_RS06355 | -
Sodium proton antiporter (H:NA is 2) (periplasm) | 2 H+ [periplasm] + Sodium [cytosol] → 2 H+ [cytosol] + Sodium [periplasm] | several | - | nhaA | -
Phosphate reversible transport via symport (periplasm) | H+ [periplasm] + Phosphate [periplasm] ⇌ H+ [cytosol] + Phosphate [cytosol] | several | - | Y7U_RS15500 | -
Phosphate transport via ABC system (uptake, periplasm) | ATP [cytosol] + H2O [cytosol] + Phosphate [periplasm] → ADP [cytosol] + H+ [cytosol] + 2 Phosphate [cytosol] | several | 3.6.3.27 | pstA and Y7U_RS18425 and pstC and Y7U_RS18410 | -
SO2 transport via diffusion (periplasm) | Sulfur dioxide [periplasm] ⇌ Sulfur dioxide [cytosol] | several | - | none (spontaneous) | -
Selenite transport via proton symport (periplasm) | H+ [periplasm] + Selenite [periplasm] → H+ [cytosol] + Selenite [cytosol] | several | - | Y7U_RS12675 and Y7U_RS12690 and Y7U_RS12685 and cysW | -
Selenate glutathione reductase | 4 Reduced glutathione + 2 H+ + Selenite → Selenodiglutathione + Oxidized glutathione + 3 H2O | cytosol | - | - | -
Selenate glutathione reductase II | Selenodiglutathione + H+ + NADPH → Glutathiolselenolate + Reduced glutathione + NADP+ | cytosol | - | - | -
Selenate glutathione reductase III | Glutathiolselenolate + NADPH → Reduced glutathione + NADP+ + Selenide | cytosol | - | - | -
Arsenate reductase | Arsenate + 2 Reduced glutathione → Arsenite + Oxidized glutathione + H2O | cytosol | 1.20.4.1 | Y7U_RS19665 and Y7U_RS05560 | -
Selenate transport via proton symport (periplasm) | 2 H+ [periplasm] + Selenate [periplasm] → 2 H+ [cytosol] + Selenate [cytosol] | several | - | Y7U_RS12675 and Y7U_RS12690 and Y7U_RS12685 and cysW | -
Selenate reductase | Menaquinol 8 + Selenate → H2O + Menaquinone 8 + Selenite | cytosol | - | Y7U_RS08320 and Y7U_RS08325 and Y7U_RS08330 and Y7U_RS08335 | -
Sulfate transport in via proton symport (periplasm to cytoplasm) | H+ [periplasm] + Sulfate [periplasm] → H+ [cytosol] + Sulfate [cytosol] | several | - | Y7U_RS06290 | -
Tungstate transport via ABC system (periplasm) | ATP [cytosol] + H2O [cytosol] + Tungstate [periplasm] → ADP [cytosol] + H+ [cytosol] + Phosphate [cytosol] + Tungstate [cytosol] | several | 3.6.3.55 | modA and modB and modC | -
Thiosulfate transport via ABC system (periplasm) | ATP [cytosol] + H2O [cytosol] + Thiosulfate [periplasm] → ADP [cytosol] + H+ [cytosol] + Phosphate [cytosol] + Thiosulfate [cytosol] | several | 3.6.3.25 | (Y7U_RS12675 and Y7U_RS12690 and Y7U_RS12685 and cysW) or (Y7U_RS12675 and Y7U_RS12685 and cysW and Y7U_RS17455) | -
Sulfate transport via ABC system (periplasm) | ATP [cytosol] + H2O [cytosol] + Sulfate [periplasm] → ADP [cytosol] + H+ [cytosol] + Phosphate [cytosol] + Sulfate [cytosol] | several | 3.6.3.25 | (Y7U_RS12675 and Y7U_RS12690 and Y7U_RS12685 and cysW) or (modA and modB and modC) or (Y7U_RS12675 and Y7U_RS12685 and cysW and Y7U_RS17455) | -
Salmochelin S4 Fe III binding spontaneous | Iron (Fe3+) + Salmochelin-S4 → Salmochelin-S4-Fe-III | extracellular space | - | none (spontaneous) | -
Salmochelin s2 Fe III sequestration | Iron (Fe3+) + Salmochelin-S2 → Salmochelin-S2-Fe-III | extracellular space | - | none (spontaneous) | -
Salmochelin S4 Fe III transport via ABC system periplasm | ATP [cytosol] + H2O [cytosol] + Salmochelin-S4-Fe-III [periplasm] → ADP [cytosol] + H+ [cytosol] + Phosphate [cytosol] + Salmochelin-S4-Fe-III [cytosol] | several | - | Y7U_RS03080 and Y7U_RS03060 and Y7U_RS03070 and Y7U_RS03065 | -
Salmochelin s2 Fe III transport via ABC system periplasm | ATP [cytosol] + H2O [cytosol] + Salmochelin-S2-Fe-III [periplasm] → ADP [cytosol] + H+ [cytosol] + Phosphate [cytosol] + Salmochelin-S2-Fe-III [cytosol] | several | - | Y7U_RS03080 and Y7U_RS03060 and Y7U_RS03070 and Y7U_RS03065 | -
Copper (Cu +1) ABC transporter (periplasm) | ATP [cytosol] + Cu+ [cytosol] + H2O [cytosol] → ADP [cytosol] + Cu+ [periplasm] + H+ [cytosol] + Phosphate [cytosol] | several | 3.6.3.54 | copA | -
Cuprous Oxidase (Cu+1) | 4 Cu+ + 4 H+ + O2 → 4 Copper + 2 H2O | periplasm | 1.16.3 | Y7U_RS00625 | -
Copper transport in via permease (no H+) | Copper [periplasm] → Copper [cytosol] | several | - | Y7U_RS15760 | -
Copper (Cu+2) ABC transporter (periplasm) | ATP [cytosol] + Copper [cytosol] + H2O [cytosol] → ADP [cytosol] + Copper [periplasm] + H+ [cytosol] + Phosphate [cytosol] | several | 3.6.3.4 | zntA | -
Chloride transport out via proton antiport (2:1) (periplasm) | 2 Chloride [periplasm] + H+ [cytosol] → 2 Chloride [cytosol] + H+ [periplasm] | several | - | Y7U_RS00790 or Y7U_RS08345 | -
Cyanide sulfurtransferase (periplasmic) | Hydrogen cyanide + Thiosulfate → H+ + Sulfite + Thiocyanate | periplasm | 2.8.1.1 | Y7U_RS06865 | -
Cobalt (Co+2) ABC transporter (periplasm) | ATP [cytosol] + Co2+ [cytosol] + H2O [cytosol] → ADP [cytosol] + Co2+ [periplasm] + H+ [cytosol] + Phosphate [cytosol] | several | - | zntA | -
Cobalt transport in via permease (no H+) | Co2+ [periplasm] → Co2+ [cytosol] | several | - | Y7U_RS15760 or Y7U_RS17975 | -
Cobalt (Co+2) transport out via proton antiport (periplasm) | Co2+ [cytosol] + H+ [periplasm] → Co2+ [periplasm] + H+ [cytosol] | several | - | Y7U_RS03910 or fieF | -
Cadmium (Cd+2) ABC transporter (periplasm) | ATP [cytosol] + Cadmium [cytosol] + H2O [cytosol] → ADP [cytosol] + Cadmium [periplasm] + H+ [cytosol] + Phosphate [cytosol] | several | 3.6.3.46, 3.6.3.3 | zntA | -
Cadmium (+2) transport in via permease (no H+) | Cadmium [periplasm] → Cadmium [cytosol] | several | - | Y7U_RS15760 | -
Cadmium (Cd+2) transport out via proton antiport (periplasm) | Cadmium [cytosol] + H+ [periplasm] → Cadmium [periplasm] + H+ [cytosol] | several | - | fieF or Y7U_RS03910 | -
Potassium ABC transporter (periplasm) | ATP [cytosol] + H2O [cytosol] + Potassium [periplasm] → ADP [cytosol] + H+ [cytosol] + Potassium [cytosol] + Phosphate [cytosol] | several | 3.6.3.10, 3.6.3.12 | Y7U_RS03620 and Y7U_RS03615 and Y7U_RS03610 | -
Potassium transport out via proton antiport (periplasm) | H+ [periplasm] + Potassium [cytosol] → H+ [cytosol] + Potassium [periplasm] | several | - | Y7U_RS06355 or Y7U_RS04375 or Y7U_RS20450 or Y7U_RS00245 | -
Potassium transport in via proton symport (periplasm) | H+ [periplasm] + Potassium [periplasm] → H+ [cytosol] + Potassium [cytosol] | several | - | (Y7U_RS06775 and trkA and Y7U_RS17820) or Y7U_RS06540 or (Y7U_RS06775 and trkA and Y7U_RS07165) or trkD | -
Manganese (Mn+2) transport out via proton antiport (periplasm) | H+ [periplasm] + Manganese [cytosol] → H+ [cytosol] + Manganese [periplasm] | several | - | fieF or Y7U_RS03910 | -
Manganese transport in via permease (no H+) | Manganese [periplasm] → Manganese [cytosol] | several | - | Y7U_RS15760 | -
Nickel transport via ABC system (uptake, periplasm) | ATP [cytosol] + H2O [cytosol] + Nickel [periplasm] → ADP [cytosol] + H+ [cytosol] + Nickel [cytosol] + Phosphate [cytosol] | several | 3.6.3.24 | (Y7U_RS19820 and Y7U_RS19815 and nikC and nikD and nikE) or Y7U_RS22060 | -
Nickle (Ni+2) ABC transporter (periplasm) | ATP [cytosol] + H2O [cytosol] + Nickel [cytosol] → ADP [cytosol] + H+ [cytosol] + Nickel [periplasm] + Phosphate [cytosol] | several | 3.6.3.24 | zntA | -
Nickel (+2) transport in via permease (no H+) | Nickel [periplasm] → Nickel [cytosol] | several | - | Y7U_RS17975 | -
Nickle (Ni+2) transport out via proton antiport (periplasm) | H+ [periplasm] + Nickel [cytosol] → H+ [cytosol] + Nickel [periplasm] | several | - | fieF or Y7U_RS03910 | -
Nitrate transport in via nitrite antiport (periplasm) | Nitrite [cytosol] + Nitrate [periplasm] → Nitrite [periplasm] + Nitrate [cytosol] | several | - | Y7U_RS06395 | -
Nitrite transport in via proton symport, reversible (periplasm) | H+ [periplasm] + Nitrite [periplasm] ⇌ H+ [cytosol] + Nitrite [cytosol] | several | - | Y7U_RS20360 or Y7U_RS06395 | -
Zinc (Zn+2) ABC transporter, efflux (periplasm) | ATP [cytosol] + H2O [cytosol] + Zinc [cytosol] → ADP [cytosol] + H+ [cytosol] + Phosphate [cytosol] + Zinc [periplasm] | several | 3.6.3.5 | zntA | -
Zinc transport in via permease (no H+) | Zinc [periplasm] → Zinc [cytosol] | several | - | Y7U_RS15760 | -
Zinc (Zn+2) transport out via proton antiport (periplasm) | H+ [periplasm] + Zinc [cytosol] → H+ [cytosol] + Zinc [periplasm] | several | - | fieF or Y7U_RS03910 | -
Zinc (Zn+2) transport via ABC system (periplasm) | ATP [cytosol] + H2O [cytosol] + Zinc [periplasm] → ADP [cytosol] + H+ [cytosol] + Phosphate [cytosol] + Zinc [cytosol] | several | 3.6.3.5 | znuA and znuB and znuC | -

Genes: Y7U_RS02965, Y7U_RS02970, Y7U_RS02975, Y7U_RS02980, Y7U_RS19665, Y7U_RS05560, zntA, Y7U_RS15760, Y7U_RS06355, Y7U_RS03910, fieF, Y7U_RS16555, Y7U_RS03040, Y7U_RS04855, Y7U_RS00780, Y7U_RS00770, Y7U_RS00775, Y7U_RS22755, tolC, Y7U_RS00625, feoB, Y7U_RS12515, Y7U_RS03080, Y7U_RS03060, Y7U_RS03070, Y7U_RS03065, fecB, fecC, fecD, Y7U_RS22285, Y7U_RS03620, Y7U_RS03615, Y7U_RS03610, Y7U_RS06775, trkA, Y7U_RS17820, Y7U_RS06540, Y7U_RS07165, trkD, Y7U_RS04375, Y7U_RS20450, Y7U_RS00245, Y7U_RS22060, Y7U_RS17975, modA, modB, modC, Y7U_RS12675, Y7U_RS12685, cysW, Y7U_RS17455, Y7U_RS12690, Y7U_RS02325, Y7U_RS19820, Y7U_RS19815, nikC, nikD, nikE, nhaB, nhaA, Y7U_RS15500, pstA, Y7U_RS18425, pstC, Y7U_RS18410, Y7U_RS06395, Y7U_RS20360, Y7U_RS08320, Y7U_RS08325, Y7U_RS08330, Y7U_RS08335, Y7U_RS06290, znuA, znuB, znuC, copA, Y7U_RS00790, Y7U_RS08345, Y7U_RS06865

Subsystem: Inorganic Ion Transport and Metabolism